ATF5 (activating transcription factor 5)
Homo sapiens, TRRUST v2

Content: regulatory links found by sentence-based text mining and checked by hand

Activated targets (4):
- BCL2 (BCL2 apoptosis regulator): PMID 21212266
- CYP2B6 (cytochrome P450 family 2 subfamily B member 6): PMID 18332083
- CREB1 (cAMP responsive element binding protein 1): PMID 17140605
- CCND3 (cyclin D3): PMID 16300731

Repressed targets (1):
- ID1 (inhibitor of DNA binding 1): PMID 18701499

Targets, direction not stated (3):
- SH2D1A (SH2 domain containing 1A): PMID 18832568
- EGR1 (early growth response 1): PMID 19531563
- DISC1 (DISC1 scaffold protein): PMID 12812986
